2 reactions in ModelSEED biochemistry, ordered through shared intermediates.

1. rxn19074 | adenylyl-sulfate reductase | AMP + 2 H+ + Sulfite + Acceptor <=> APS + Donor-H2 | EC 1.8.99.2
2. rxn00379 | ATP:sulfate adenylyltransferase | PPi + APS => ATP + Sulfate + H+ | EC 2.7.7.4; dG'0 -11.3 +/- 0.5 kcal/mol (openTECR)

Name of this MetaCyc pathway: sulfite oxidation III
Classes: Sulfur Disproportionation; Dissimilatory Sulfate Reduction; Thiosulfate Disproportionation; Sulfite Oxidation; Sulfide Oxidation; Chemoautotrophic Energy Metabolism; Anaerobic Respiration; ; Sulfur Compound Metabolism; Inorganic Nutrient Metabolism; Generation of Precursor Metabolite and Energy; Degradation/Utilization/Assimilation
Contained in: dissimilatory sulfate reduction I (to hydrogen sufide)); superpathway of thiosulfate metabolism (Desulfovibrio sulfodismutans); superpathway of sulfur metabolism (Desulfocapsa sulfoexigens); dissimilatory sulfate reduction II (to thiosulfate); superpathway of sulfide oxidation (phototrophic sulfur bacteria)